Organism: Homo sapiens

Complexes listed under this subunit:
1. APBB1, [this subunit] [PDB; PDB:2ho2]
2. PTPN1, [this subunit] [PDB; PDB:9c66]
3. [this subunit] x4, TES x4 [PDB; PDB:2iyb]
4. [this subunit], TES, ACTL7A [PDB; PDB:2xqn]
5. [this subunit] x2 [PDB; PDB:5nbx, PDB:6xvt, PDB:5ncg, PDB:4my6, PDB:5n9c, PDB:5ncf, PDB:5naj, PDB:5n9p]

Subunit: ENAH